Organism: Escherichia coli (strain SMS-3-5 / SECEC)

Sub-pathway: pyridoxal 5'-phosphate from pyridoxal
Step 1 of 1: Pyridoxine/pyridoxal/pyridoxamine kinase, gene pdxK (EcSMS35_2574), UniProt B1LML3, EC 2.7.1.35
  pyridoxal + ATP = pyridoxal 5'-phosphate + ADP + H(+) [RHEA:10224]
  pyridoxine + ATP = pyridoxine 5'-phosphate + ADP + H(+) [RHEA:25108]
  pyridoxamine + ATP = pyridoxamine 5'-phosphate + ADP + H(+) [RHEA:25104]
  Cofactors: Mg(2+)
  Evidence for the pathway: by sequence model

Sub-pathway: pyridoxamine 5'-phosphate from pyridoxamine
Step 1 of 1: Pyridoxine/pyridoxal/pyridoxamine kinase, gene pdxK (EcSMS35_2574), UniProt B1LML3, EC 2.7.1.35
  pyridoxal + ATP = pyridoxal 5'-phosphate + ADP + H(+) [RHEA:10224]
  pyridoxine + ATP = pyridoxine 5'-phosphate + ADP + H(+) [RHEA:25108]
  pyridoxamine + ATP = pyridoxamine 5'-phosphate + ADP + H(+) [RHEA:25104]
  Cofactors: Mg(2+)
  Function: B6-vitamer kinase involved in the salvage pathway of pyridoxal 5'-phosphate (PLP). Catalyzes the phosphorylation of pyridoxine (PN), pyridoxal (PL), and pyridoxamine (PM), forming their respective 5'-phosphorylated esters, i.e. PNP, PLP and PMP.
  Evidence for the pathway: by sequence model

Sub-pathway: pyridoxal 5'-phosphate from pyridoxamine 5'-phosphate
Step 1 of 1: Pyridoxine/pyridoxamine 5'-phosphate oxidase, gene pdxH (EcSMS35_1561), UniProt B1LEP8, EC 1.4.3.5
  pyridoxamine 5'-phosphate + O2 + H2O = pyridoxal 5'-phosphate + H2O2 + NH4(+) [RHEA:15817]
  pyridoxine 5'-phosphate + O2 = pyridoxal 5'-phosphate + H2O2 [RHEA:15149]
  Cofactors: FMN
  Function: Catalyzes the oxidation of either pyridoxine 5'-phosphate (PNP) or pyridoxamine 5'-phosphate (PMP) into pyridoxal 5'-phosphate (PLP).
  Evidence for the pathway: by sequence model

Sub-pathway: pyridoxine 5'-phosphate from pyridoxine
Step 1 of 1: Pyridoxine/pyridoxal/pyridoxamine kinase, gene pdxK (EcSMS35_2574), UniProt B1LML3, EC 2.7.1.35
  pyridoxal + ATP = pyridoxal 5'-phosphate + ADP + H(+) [RHEA:10224]
  pyridoxine + ATP = pyridoxine 5'-phosphate + ADP + H(+) [RHEA:25108]
  pyridoxamine + ATP = pyridoxamine 5'-phosphate + ADP + H(+) [RHEA:25104]
  Cofactors: Mg(2+)
  Evidence for the pathway: by sequence model

Sub-pathway: pyridoxal 5'-phosphate from pyridoxine 5'-phosphate
Step 1 of 1: Pyridoxine/pyridoxamine 5'-phosphate oxidase, gene pdxH (EcSMS35_1561), UniProt B1LEP8, EC 1.4.3.5
  pyridoxamine 5'-phosphate + O2 + H2O = pyridoxal 5'-phosphate + H2O2 + NH4(+) [RHEA:15817]
  pyridoxine 5'-phosphate + O2 = pyridoxal 5'-phosphate + H2O2 [RHEA:15149]
  Cofactors: FMN
  Function: Catalyzes the oxidation of either pyridoxine 5'-phosphate (PNP) or pyridoxamine 5'-phosphate (PMP) into pyridoxal 5'-phosphate (PLP).
  Evidence for the pathway: by sequence model

Pathway: pyridoxal 5'-phosphate salvage (cofactor metabolism) in Escherichia coli (strain SMS-3-5 / SECEC).
